MNXR121725: reaction in the MetaNetX namespace

Reaction: a reduced flavin (MNXM728238) + a long-chain alkane + O2 (MNXM735438) = an oxidized flavin (MNXM729100) + a long-chain fatty alcohol (MNXM731259) + H2O (WATER)
Not balanced or not checked.
EC numbers: 1.14.14

The same reaction in each source database:
- MetaCyc RXN-4443: a long-chain alkane + dioxygen + a reduced [NADPH-hemoprotein reductase] => a long-chain fatty alcohol + an oxidized [NADPH-hemoprotein reductase] + H2O
